# HEXB, hexosaminidase B (beta polypeptide) (Macaca mulatta)

Lipid-related gene in the LIPID MAPS Proteome Database (LMP014207). Gene ID 704464. UniProt F7FNG8.

Alternate names: beta-hexosaminidase subunit beta; beta-hexosaminidase subunit beta preproprotein;
Map Location: chromosome:6
EC Number: 3.2.1.52
Catalytic Activity: Hydrolysis of terminal non-reducing N-acetyl- D-hexosamine residues in N-acetyl-beta-D-hexosaminides.
Similarity: Belongs to the glycosyl hydrolase 20 family.
KEGG pathways: Amino sugar and nucleotide sugar metabolism; Glycosaminoglycan degradation; Glycosphingolipid biosynthesis - ganglio series; Glycosphingolipid biosynthesis - globo series; Keratan sulfate degradation; Lysosome; Metabolic pathways; Other glycan degradation
GO function: beta-N-acetylhexosaminidase activity (IEA)
GO process: astrocyte cell migration (IEA); cellular calcium ion homeostasis (IEA); cellular protein metabolic process (IEA); ganglioside catabolic process (IEA); glycosaminoglycan metabolic process (IEA); lipid storage (IEA); locomotory behavior (IEA); lysosome organization (IEA); male courtship behavior (IEA); myelination (IEA); neuromuscular process controlling balance (IEA); oligosaccharide catabolic process (IEA); oogenesis (IEA); penetration of zona pellucida (IEA); phospholipid biosynthetic process (IEA); positive regulation of transcription from RNA polymerase II promoter (IEA); regulation of cell shape (IEA); sensory perception of sound (IEA); skeletal system development (IEA)
GO component: acrosomal vesicle (IEA); extracellular vesicular exosome (IEA); lysosome (IEA); membrane (IEA)
Domains: Beta-hexosaminidase, eukaryotic type, N-terminal; Beta_hexosaminidase_sua/sub; Chitobiase/beta-hexosaminidase domain 2-like; Glycoside hydrolase family 20, catalytic core; Glycoside hydrolase superfamily; Glycoside hydrolase, catalytic domain